A KEGG ortholog group

## Reactions catalysed
* 2 Geranylgeranyl diphosphate <=> Diphosphate + Prephytoene diphosphate (R02065)
* gamma-Carotene <=> beta-Carotene (R03824)
* Prephytoene diphosphate <=> Diphosphate + 15-cis-Phytoene (R04218)
* Lycopene <=> gamma-Carotene (R05341)
* Prephytoene diphosphate <=> all-trans-Phytoene + Diphosphate (R07270)
* 3,4-Dehydrolycopene <=> Torulene (R10508)

## Pathways
* Carotenoid biosynthesis (map00906)
* Metabolic pathways (map01100)
* Biosynthesis of secondary metabolites (map01110)

## Modules
* Lycopene biosynthesis, geranylgeranyl-PP => lycopene (M00097)
* Neurosporaxanthin biosynthesis, fungi, lycopene => neurosporaxanthin (M01042)

## Functional classification
* Enzymes > 2. Transferases > 2.5  Transferring alkyl or aryl groups, other than methyl groups > 2.5.1  Transferring alkyl or aryl groups, other than methyl groups (only sub-subclass identified to date) > 2.5.1.32  15-cis-phytoene synthase
* Enzymes > 5. Isomerases > 5.5  Intramolecular lyases > 5.5.1  Intramolecular lyases (only sub-subclass identified to date) > 5.5.1.19  lycopene beta-cyclase

This ortholog is 15-cis-phytoene synthase / lycopene beta-cyclase.
KEGG ortholog K17841
Symbol: AL2
EC: 2.5.1.32, 5.5.1.19

## Cross-references
* GO: 0016767 0046905 0045436

## References
* Arrach N et al. Mutants of the carotene cyclase domain of al-2 from Neurospora crassa. Mol Genet Genomics 266:914-21 (2002) doi:10.1007/s00438-001-0626-5
